Category: Activated B-cells
Organism: Homo sapiens
Source: UniProt tissue, tissue

Members (6):
- AKAP17A, CENPM, MSC, SH2D2A, SLAMF7, TNFRSF13C